# 50S ribosomal protein L33 (rpmG, PA5315)

Organism: Pseudomonas aeruginosa PAO1
Location: Cytoplasmic
General function: translation
Specific function: structural constituent of ribosome